Reaction: NADH (MNXM10) + (R)-(+)-citronellal (MNXM5387) = (1S,6R)-isopiperitenol (MNXM2038) + NAD(+) (MNXM8)
Not balanced or not checked.
Compounds:
- NADH (MNXM10; chebi:57945), C21H27N7O14P2, charge -2, SMILES NC(=O)C1=CN([C@@H]2O[C@H](COP(=O)([O-])OP(=O)([O-])OC[C@H]3O[C@@H](N4C=NC5=C4N=CN=C5N)[C@H](O)[C@@H]3O)[C@@H](O)[C@H]2O)C=CC1
- (R)-(+)-citronellal (MNXM5387; chebi:299), C10H18O, charge 0, SMILES CC(C)=CCC[C@@H](C)CC=O
- (1S,6R)-isopiperitenol (MNXM2038; chebi:15406), C10H16O, charge 0, SMILES C=C(C)[C@H]1CCC(C)=C[C@@H]1O
- NAD(+) (MNXM8; chebi:57540), C21H26N7O14P2, charge -1, SMILES NC(=O)C1=CC=C[N+]([C@@H]2O[C@H](COP(=O)([O-])OP(=O)([O-])OC[C@H]3O[C@@H](N4C=NC5=C4N=CN=C5N)[C@H](O)[C@@H]3O)[C@@H](O)[C@H]2O)=C1

The same reaction in each source database:
- ModelSEED: NAD + 3 H+ + (-)-trans-Isopiperitenol = NADH + (R)-(+)-Citronellal

Names: alcohol dehydrogenase [NAD(P)+]; ALCOHOL-DEHYDROGENASE-NADP+-RXN.c.metaexp.CPD-12885_CPD-263_NAD_NADH; alcohol dehydrogenase [NAD(P)]; alcohol:NAD(P)+ oxidoreductase; aldehyde reductase (NADPH/NADH); retinal reductase; alcohol dehydrogenase [NAD(P)(+)]
EC numbers: 1.1.1.71 (alcohol dehydrogenase [NAD(P)(+)])
Source identifiers: ModelSEED rxn35950
MetaNetX MNXR181285
